Pathway figure: Folate pathway
Paper: Expression of Folate Pathway Genes in the Cartilage of Hoxd4 and Hoxc8 Transgenic Mice. Claudia Kruger, et al. Birth Defects Res A Clin Mol Teratol. ;76(4):216-229. PMC3938170, F1
Possible Homo sapiens genes, matched automatically to the figure's text: FOLR1, DHFR, BHMT, HLA-DRB1, MTHFR, CBS

Caption: Folate pathway. Diagram of folate metabolic pathway compiled from the literature.
